# VIP peptides (gene VIP, UniProt P01282, HMDBP12707)

Organism: Homo sapiens
Specific function: VIP causes vasodilation, lowers arterial blood pressure, stimulates myocardial contractility, increases glycogenolysis and relaxes the smooth muscle of trachea, stomach and gall bladder.PHM and PHV also cause vasodilation. PHM-27 is a potent agonist of the calcitonin receptor CALCR, with similar efficacy as calcitonin.
Domains: Hormone_2 (PF00123)

## Pathways
cAMP signaling pathway (map04024); Neuroactive ligand-receptor interaction (map04080)

## Associated metabolites
Calcitonin

## Gene Ontology
Biological process: positive regulation of protein catabolic process; G-protein coupled receptor signaling pathway; negative regulation of inflammatory response to antigenic stimulus; regulation of sensory perception of pain; negative regulation of potassium ion transport; defense response to Gram-negative bacterium; defense response to Gram-positive bacterium; response to yeast; phospholipase C-activating G-protein coupled receptor signaling pathway; antibacterial humoral response; mRNA stabilization; prolactin secretion; antifungal humoral response; antimicrobial humoral immune response mediated by antimicrobial peptide; epinephrine secretion; positive regulation of epinephrine secretion; positive regulation of penile erection; innate immune response; positive regulation of cell proliferation; adenylate cyclase-activating G-protein coupled receptor signaling pathway; learning or memory; regulation of protein localization; body fluid secretion; negative regulation of apoptotic process; negative regulation of smooth muscle cell proliferation; positive regulation of endothelial cell proliferation
Cellular component: extracellular region; neuron projection; perikaryon
Molecular function: neuropeptide hormone activity; peptide hormone receptor binding; hormone activity

## References
PMID 14574404, PMID 15489334, PMID 1318039, PMID 6571696, PMID 3899557, PMID 2995945, PMID 3025882, PMID 2839091, PMID 3748844, PMID 2434617, PMID 3654650, PMID 15013843, PMID 1863695